Relations of Homo sapiens N(1)-acetylsperminium(3+) in Recon X, through Pathway Commons
These relations were computed from reaction records, so a cited paper may support only one of the underlying steps.

N(1)-acetylsperminium(3+) is produced from N(1),N(12)-diacetylsperminium(2+); acetyl-CoA(4-) [PMID 1985966, 10978316, 15784477]; coenzyme A(4-); spermine(4+) [PMID 1985966, 10978316, 15784477].
N(1)-acetylsperminium(3+) is used to produce N(1),N(12)-diacetylsperminium(2+); acetyl-CoA(4-) [PMID 10978316]; coenzyme A(4-); hydrogen peroxide [PMID 9359869, 11454677, 12477380]; spermidine(3+) [PMID 9359869, 11454677, 12477380]; spermine(4+) [PMID 10978316].
N(1)-acetylsperminium(3+) reacts with acetyl-CoA(4-); coenzyme A(4-) [PMID 10978316].